Curated chemical-gene interactions, Comparative Toxicogenomics Database
Organism: Onchocerca volvulus

The compound results in increased expression of mRNA:
- GST-3 (PMID 10960169)

Compound: Paraquat (MeSH D010269)
